an N-(acyl)-sphingosylphosphocholine(in) = an N-(acyl)-sphingosylphosphocholine(out)
Rhea reaction RHEA:43776

Left side:
- an N-(acyl)-sphingosylphosphocholine [sphingomyelin] (inside): CHEBI:64583; formula C9H19N2O6PR2, charge 0; SMILES [1*][C@@H](O)[C@H](COP(=O)([O-])OCC[N+](C)(C)C)NC([2*])=O
Right side:
- an N-(acyl)-sphingosylphosphocholine [sphingomyelin] (outside): CHEBI:64583; formula C9H19N2O6PR2, charge 0; SMILES [1*][C@@H](O)[C@H](COP(=O)([O-])OCC[N+](C)(C)C)NC([2*])=O
Reaction SMILES (left to right): [1*][C@@H](O)[C@H](COP(=O)([O-])OCC[N+](C)(C)C)NC([2*])=O>>[1*][C@@H](O)[C@H](COP(=O)([O-])OCC[N+](C)(C)C)NC([2*])=O
Status: approved, transport across a membrane, chemically balanced.
General form of 1 reaction(s):
- a sphingomyelin(in) = a sphingomyelin(out) (RHEA:39727)

Enzymes curated in Swiss-Prot (5 proteins, 5 organisms):
- Bos taurus (Bovine): PITPNB, Phosphatidylinositol transfer protein beta isoform (Q9TR36; physiological direction left-to-right; experimental; PMID:7654206)
- Homo sapiens (Human): PITPNB, Phosphatidylinositol transfer protein beta isoform (P48739; physiological direction left-to-right; by similarity)
- Mus musculus (Mouse): Pitpnb, Phosphatidylinositol transfer protein beta isoform (P53811; physiological direction left-to-right; by similarity)
- Pongo abelii (Sumatran orangutan) (Pongo pygmaeus abelii): PITPNB, Phosphatidylinositol transfer protein beta isoform (Q5R6F0; physiological direction left-to-right; by similarity)
- Rattus norvegicus (Rat): Pitpnb, Phosphatidylinositol transfer protein beta isoform (P53812; physiological direction left-to-right; by similarity)

Literature: PMID:7654206
